MNXR164034: molybdopterin synthase

Reaction: cyclic pyranopterin phosphate (MNXM1107741) + 2 thiocarboxyglycine residue (MNXM147324) + H2O (WATER) = molybdopterin (MNXM1365590) + 2 a [SAMP] C-terminal glycine (MNXM148775)
Not balanced or not checked.
Compounds:
- cyclic pyranopterin phosphate (MNXM1107741; metacycM:PRECURSOR-Z), C10H11N5O7P, charge -1, SMILES NC1=NC2=C(N[C@H]3C(=O)C4OP(=O)([O-])OCC4O[C@H]3N2)C(=O)N1
- thiocarboxyglycine residue (MNXM147324; chebi:83150), C2H3NOS*, charge -1, SMILES [*]NCC(=O)[S-]
- H2O (WATER; mnx:WATER), H2O, charge 0, SMILES [H]O[H]
- molybdopterin (MNXM1365590; chebi:58698), C10H11N5O6PS2, charge -3, SMILES NC1=NC2=C(N[C@H]3C(S)=C([S-])[C@@H](COP(=O)([O-])[O-])O[C@H]3N2)C(=O)N1
- a [SAMP] C-terminal glycine (MNXM148775; metacycM:SAMP-C-Terminal-Glycine), C2H3NO2*, charge -1, SMILES [*]NCC(=O)[O-]
EC numbers: 2.8.1.12 (molybdopterin synthase)

The same reaction in each source database:
- MetaCyc RXN-18694: cyclic pyranopterin phosphate + 2 a thiocarboxylated [SAMP] C-terminal glycine + H2O => 2 a [SAMP] C-terminal glycine + molybdopterin + 4 H+
